Curated chemical-gene interactions, Comparative Toxicogenomics Database
Organism: Rattus norvegicus

Interactions in context:
- the compound inhibits the reaction [Dihydrotestosterone binds to and results in increased activity of AR protein] (PMID 11906248)
- [Chlorodiphenyl (54% Chlorine) co-treated with the compound co-treated with aroclor 1248] results in increased expression of CCL22 mRNA (PMID 29879404)
- [[Chlorodiphenyl (54% Chlorine) co-treated with the compound co-treated with aroclor 1248] results in increased susceptibility to lipopolysaccharide, Escherichia coli O111 B4] which results in increased expression of ESR2 mRNA (PMID 29879404)
- [the compound co-treated with aroclor 1248 co-treated with Chlorodiphenyl (54% Chlorine) co-treated with aroclor 1260] results in decreased expression of GAD1 protein (PMID 17324953)
- [the compound co-treated with aroclor 1248 co-treated with Chlorodiphenyl (54% Chlorine) co-treated with aroclor 1260] results in decreased expression of GAD2 protein (PMID 17324953)
- [Chlorodiphenyl (54% Chlorine) co-treated with the compound co-treated with aroclor 1248] results in increased expression of IKBKB mRNA (PMID 29879404)
- [[Chlorodiphenyl (54% Chlorine) co-treated with the compound co-treated with aroclor 1248] results in increased susceptibility to lipopolysaccharide, Escherichia coli O111 B4] which results in increased secretion of IL1B protein (PMID 29879404)
- [[Chlorodiphenyl (54% Chlorine) co-treated with the compound co-treated with aroclor 1248] results in increased susceptibility to lipopolysaccharide, Escherichia coli O111 B4] which results in increased secretion of IL6 protein (PMID 29879404)
- [Chlorodiphenyl (54% Chlorine) co-treated with the compound co-treated with aroclor 1248] results in decreased expression of POMC mRNA (PMID 29879404)
- [the compound co-treated with aroclor 1248 co-treated with Chlorodiphenyl (54% Chlorine) co-treated with aroclor 1260] results in decreased expression of SLC6A3 protein (PMID 17324953)
- [Chlorodiphenyl (54% Chlorine) co-treated with the compound co-treated with aroclor 1248] results in decreased expression of SLC6A3 mRNA (PMID 29879404)
- [Chlorodiphenyl (54% Chlorine) co-treated with the compound co-treated with aroclor 1248] results in decreased expression of SLC6A4 mRNA (PMID 29879404)
- [the compound co-treated with aroclor 1248 co-treated with Chlorodiphenyl (54% Chlorine) co-treated with aroclor 1260] results in decreased expression of TH protein (PMID 17324953)
- [Chlorodiphenyl (54% Chlorine) co-treated with the compound co-treated with aroclor 1248] results in decreased expression of TH mRNA (PMID 29879404)
- [Chlorodiphenyl (54% Chlorine) co-treated with the compound co-treated with aroclor 1248] results in increased expression of TNF mRNA (PMID 29879404)

Compound: aroclor 1242 (MeSH C027423)
